Organism: Roseiflexus sp. RS-1
Source: RegPrecise 3
Regulator type: RNA regulatory element
Size: 1 genes in 1 operons
Method: comparative genomics reconstruction; positions are relative to the first gene's start codon

Regulated operons:
Operon glyS
  Element: ACGTGTGGCGTTGAA... at -241 (score 57.2)
  glyS (RoseRS_0862): Glycyl-tRNA synthetase (EC 6.1.1.14)

Regulon: T-box(Gly) regulon
Biological process: Amino acid metabolism
Effector: Gly-tRNA
Regulator family: RF00230
Regulog: T-box(Gly) - Chloroflexia
